Automatic matches of the figure's words to Homo sapiens gene names (unchecked): TRPC6, SGK1, S100P

Caption: Summary of wild-type and mutant p53 calcium mediated cell death processes. (A) Wild-type p53: (1) induces apoptosis by different cellular stresses such as hypoxia and chemotherapy; (2) mediates an increase in ER Ca2+ through SERCA; (3) promotes ER Ca2+ transfer to the mitochondria resulting in a Ca2+ overloading activated caspase 3 and thus PARP; and (4) mediates apoptosis through an induction in TRPC6 expression and (5) associated Ca2+ influx. (B) (1) Mutations in TP53 result in a loss of function; (2) TP53 fails to induce SERCA; (3) this leads to reduced mitochondrial Ca2+ promoting apoptotic resistance; (4) ORAI3 is increased in TNBC, promoting Ca2+-mediated increase in serum and glucocorticoid-induced protein kinase-1 (SGK-1) inducing TP53 degradation and (5) increased S100 calcium-binding protein P (S100P) also induces TP53 degradation. Both enhance cell survival. ER: Endoplasmic reticulum; PARP: poly(ADP-Ribose) polymerase; SERCA: sarco/endoplasmic reticulum Ca2+ ATPase.
Paper: Aberrant calcium signalling downstream of mutations in TP53 and the PI3K/AKT pathway genes promotes disease progression and therapy resistance in triple negative breast cancer. Alex J. Eustace, et al. Cancer Drug Resist. 2022;5(3):560-576. PMC9511797, F1
Pathway figure: Aberrant calcium signalling downstream of mutations in TP53 and the PI3K/AKT pathway genes promotes disease progression and therapy resistance in triple negative breast cancer
